Organism: Caenorhabditis elegans

Member: D-glucuronyl C5-epimerase, gene hse-5, UniProt P46555, EC 5.1.3.17
  [heparosan-N-sulfate](n) = [heparan-N-sulfate](n) [RHEA:20197]
  Location: Cell membrane; Single-pass type II membrane protein. Secreted, extracellular space, extracellular matrix, basement membrane
Member: Bifunctional heparan sulfate N-deacetylase/N-sulfotransferase 1, gene hst-1, UniProt Q966W3, EC 2.8.2.8, 3.-.-.-, 2.8.2.-
  alpha-D-glucosaminyl-[heparan sulfate](n) + 3'-phosphoadenylyl sulfate = N-sulfo-alpha-D-glucosaminyl-[heparan sulfate](n) + adenosine 3',5'-bisphosphate + 2 H(+) [RHEA:21980]
  Location: Golgi apparatus membrane; Single-pass type II membrane protein
  Function: Essential bifunctional enzyme that catalyzes both the N-deacetylation and the N-sulfation of glucosamine (GlcNAc) of the glycosaminoglycan in heparan sulfate. Modifies the GlcNAc-GlcA disaccharide repeating sugar backbone to make N-sulfated heparosan, a prerequisite substrate for later modifications in heparin biosynthesis (Probable).
Member: Exostosin-like-3 homolog, gene rib-2, UniProt O01705, EC 2.4.1.223, 2.4.1.224, 2.4.1.225
  3-O-(beta-D-GlcA-(1->3)-beta-D-Gal-(1->3)-beta-D-Gal-(1->4)-beta-D-Xyl)-L-seryl-[protein] + UDP-N-acetyl-alpha-D-glucosamine = 3-O-(alpha-D-GlcNAc-(1->4)-beta-D-GlcA-(1->3)-beta-D-Gal-(1->3)-beta-D-Gal-(1->4)-beta-D-Xyl)-L-seryl-[protein] + UDP + H(+) [RHEA:16221] PMID:11121397, PMID:17237233
  3-O-{[(1->4)-beta-D-GlcA-(1->4)-alpha-D-GlcNAc](n)-(1->4)-beta-D-GlcA-(1->3)-beta-D-Gal-(1->3)-beta-D-Gal-(1->4)-beta-D-Xyl}-L-seryl-[protein] + UDP-N-acetyl-alpha-D-glucosamine = 3-O-{alpha-D-GlcNAc-[(1->4)-beta-D-GlcA-(1->4)-alpha-D-GlcNAc](n)-(1->4)-beta-D-GlcA-(1->3)-beta-D-Gal-(1->3)-beta-D-Gal-(1->4)-beta-D-Xyl}-L-seryl-[protein] + UDP + H(+) [RHEA:16213] PMID:11121397, PMID:17237233
  3-O-{alpha-D-GlcNAc-[(1->4)-beta-D-GlcA-(1->4)-alpha-D-GlcNAc](n)-(1->4)-beta-D-GlcA-(1->3)-beta-D-Gal-(1->3)-beta-D-Gal-(1->4)-beta-D-Xyl}-L-seryl-[protein] + UDP-alpha-D-glucuronate = 3-O-{[(1->4)-beta-D-GlcA-(1->4)-alpha-D-GlcNAc](n+1)-(1->4)-beta-D-GlcA-(1->3)-beta-D-Gal-(1->3)-beta-D-Gal-(1->4)-beta-D-Xyl}-L-seryl-[protein] + UDP + H(+) [RHEA:20908] PMID:17237233
  Cofactors: Mn(2+)
  Regulation: Binding to rib-1 is required for GlcAT-II activity and for increasing GlcNAc-II activity in vitro.
  Location: Endoplasmic reticulum membrane; Single-pass type II membrane protein. Golgi apparatus membrane; Single-pass type II membrane protein
  Evidence for the pathway: experimental (PMID:11121397, PMID:17237233)
Member: Beta-1,3-galactosyltransferase sqv-2, gene sqv-2, UniProt Q9N491, EC 2.4.1.134
  3-O-(beta-D-galactosyl-(1->4)-beta-D-xylosyl)-L-seryl-[protein] + UDP-alpha-D-galactose = 3-O-(beta-D-galactosyl-(1->3)-beta-D-galactosyl-(1->4)-beta-D-xylosyl)-L-seryl-[protein] + UDP + H(+) [RHEA:11780] PMID:12584198
  Cofactors: Mn(2+)
  Location: Golgi apparatus membrane; Single-pass type II membrane protein
Member: Xylosyltransferase sqv-6, gene sqv-6, UniProt Q965Q8, EC 2.4.2.26
  L-seryl-[protein] + UDP-alpha-D-xylose = 3-O-(beta-D-xylosyl)-L-seryl-[protein] + UDP + H(+) [RHEA:50192] PMID:12584198
  Cofactors: a divalent metal cation
  Location: Endoplasmic reticulum membrane; Single-pass type II membrane protein. Golgi apparatus membrane; Single-pass type II membrane protein

Pathway: heparan sulfate biosynthesis (glycan metabolism) in Caenorhabditis elegans.
